Xanthosine (cpd01217) in ModelSEED biochemistry

formula C10H12N4O6, charge 0, mass 284.0; SMILES O=c1[nH]c(=O)c2ncn([C@@H]3O[C@H](CO)[C@@H](O)[C@H]3O)c2[nH]1; InChIKey UBORTCNDUKBEOP-UUOKFMHZSA-N

Synonyms: 9 beta-D-ribofuranosylxanthine; 9-beta-D-Ribofuranosylxanthine; 9-beta-D-ribofuranosyl-3,9-dihydro-1H-purine-2,6-dione; 9-beta-D-ribofuranosylxanthine; Xanthine riboside; xanthine 9-beta-D-ribofuranoside; xanthine riboside

KEGG C01762; MetaCyc XANTHOSINE; ChEBI 18107; BiGG xtsn

Formed in:
- H2O + H+ + Guanosine => NH3 + Xanthosine (rxn01547, EC 3.5.4.15)
- H2O + XMP <=> Phosphate + Xanthosine (rxn01961, EC 3.1.3.5)
- H+ [outside] + Xanthosine [outside] <=> H+ [inside] + Xanthosine [inside] (rxn05680)
- Xanthosine [inside] <=> Xanthosine [outside] (rxn09382)
- Guanosine => NH3 + Xanthosine (rxn30693)
- S-Adenosyl-homocysteine => S-Adenosyl-L-methionine + Xanthosine (rxn42025, EC 2.1.1.158)
- Inosine + XAN => Xanthosine (rxn60633)
Consumed in:
- H2O + Xanthosine <=> D-Ribose + XAN (rxn01545, EC 3.2.2.1, 3.2.2.8)
- Phosphate + Xanthosine <=> XAN + Ribose 1-phosphate (rxn01649, EC 2.4.2.-, 2.4.2.1)
- S-Adenosyl-L-methionine + Xanthosine <=> S-Adenosyl-homocysteine + 7-Methylxanthosine (rxn07707, EC 2.1.1.158)
- H2O + Xanthosine => XAN + beta-D-Ribofuranose (rxn15307, EC 3.2.2.1)
- H2O + Xanthosine <=> XAN + RIBOSE (rxn26066, EC 3.2.2.1)
- Xanthosine + EG11146-MONOMER <=> CPLX0-7681 (rxn28709)
- H2O + Xanthosine => XAN + Ribose (rxn30981)